SRD5A2 (Homo sapiens): relations recorded in Comparative Toxicogenomics Database

SRD5A2 controls production of 3,17-Androstanediol glucuronide [PMID 17136762].
SRD5A2 is affected by (-)-epigallocatechin 3-gallate [PMID 20706672]; 17beta-estradiol [PMID 20106945]; 2,3,7,8-tetrachlorodibenzodioxine [PMID 22298810]; DDE [PMID 17218080]; N(alpha)-methyl-L-tryptophan [PMID 31054353]; N-Nitrosopyrrolidine [PMID 32234424]; O-methyleugenol [PMID 32234424]; Osajin [PMID 20706672]; Pomiferin [PMID 20706672]; Resveratrol [PMID 20706672]; Rosavin [PMID 20706672]; S-(1,2-dichlorovinyl)-L-cysteine [PMID 35811015]; aflatoxin B1 [PMID 19770486, 20106945, 22100608]; benzo[a]pyrene [PMID 27901495, 32234424]; cadmium atom [PMID 21120746]; chlorogenic acid [PMID 20706672]; clothianidin [PMID 31626844]; cyclosporin A [PMID 20106945]; dutasteride [PMID 16806904]; fenarimol [PMID 17218080]; finasteride [PMID 8689240, 17218080, 18644453, 19169095, 20359488, 20564326 and 1 more]; fluoroethene [PMID 8689240]; flutamide [PMID 17218080]; genistein [PMID 20706672]; linuron [PMID 17218080].
SRD5A2 is affected by lipopolysaccharide [PMID 35811015]; mangiferin [PMID 20823678]; methyltestosterone [PMID 17218080]; piperidine [PMID 10896124]; prochloraz [PMID 17218080]; progesterone [PMID 20359488]; propofol [PMID 35238236]; puerarin [PMID 20706672]; testosterone [PMID 22131296, 23523586, 25714330, 26492952]; tributylstannane [PMID 12231121, 23523586]; triphenyltin analog [PMID 17218080]; zoledronic acid [PMID 24714768].